hydroxymethylpyrimidine salvage

Organism: Arabidopsis thaliana
Source: AraCyc 15.0

Identifier: PWY-6910
Synonyms: HMP salvage
Pathway class: Thiamine Salvage
Linked pathways: 4-amino-2-methyl-5-pyrimidinemethanol -> salvage; thiamine -> salvage
Evidence: experimental
References: PMID 17618314, 18054064

Summary:
General Background

Thiamin diphosphate, also known as vitamin B1, is known to play a fundamental role in energy metabolism. It is an essential cofactor for a variety of enzymes such as transketolase, pyruvate dehydrogenase, pyruvate decarboxylase, and α-ketoglutarate dehydrogenase [PMID 15326535]. Its discovery followed from the original early research on the anti-beriberi factor found in rice bran. Beriberi, a neurological disease, was particularly prevalent in Asia, where the refining of rice resulted in the removal of the thiamin-containing husk. Thiamin is synthesized de novo by microorganisms, plants and some lower eukaryotes (e.g. Plasmodium), but not by higher eukaryotes, which must obtain it through their diet.

About This Pathway

Since the de novo biosynthesis of thiamin diphosphate is a very complex process, many organisms possess various salvage pathways thart enable them to rescue thiamin fragments obtained from the environment. This pathway describes the salvage of hydroxymethylpyrimidine (HMP), a degradation product of thiamin that can be generated by thiaminase enzymes.

The salvaged HMP is phosphorylated to form 4-amino-2-methyl-5-diphosphomethylpyrimidine, which is incorporated into the de novo thiamin biosynthetic pathway [PMID 18054064]. In most cases the salvage reaction is catalyzed by the biosynthetic enzyme that catalyzes the following reaction, which is part of the de novo pathway.

Reaction steps:
1. ATP + 4-amino-2-methyl-5-pyrimidinemethanol => H+ + ADP + 4-amino-2-methyl-5-(phosphooxymethyl)pyrimidine (EC 2.7.1.49; OHMETPYRKIN-RXN)
   enzyme: 4-amino-2-methyl-5-hydroxymethylpyrimidine kinase, encoded by TH1 (AT1G22940.1); located in chloroplast; evidence: experimental, PMID 17174261
2. 4-amino-2-methyl-5-(phosphooxymethyl)pyrimidine + ATP => 4-amino-2-methyl-5-(diphosphomethyl)pyrimidine + ADP (EC 2.7.4.7; PYRIMSYN3-RXN)
   enzyme: 4-amino-2-methyl-5-hydroxymethylpyrimidine phosphate kinase, encoded by TH1 (AT1G22940.1); located in chloroplast; evidence: experimental, PMID 17174261

Genes (1): TH1
